Relations of Homo sapiens C1QTNF12 in Comparative Toxicogenomics Database, through Pathway Commons
Gene-to-gene relations here were derived automatically, often by joining two papers through a shared chemical. They need not mean that one gene acts on the other.

C1QTNF12 has its expression controlled by NOG [PMID 27188386].
C1QTNF12 is affected by 17beta-estradiol [PMID 31614463]; 4,4'-sulfonyldiphenol [PMID 31601247]; aristolochic acid A [PMID 33212167]; benzo[a]pyrene [PMID 27901495]; bisphenol A [PMID 31601247]; dorsomorphin [PMID 27188386]; sunitinib [PMID 31533062]; valproic acid [PMID 24383497, 27188386].